Pathway: 1,4-dihydroxy-2-naphthoate biosynthesis
Organism: Microcystis aeruginosa (strain NIES-843 / IAM M-2473)

Class: Quinol/quinone metabolism

Sub-pathway: 1,4-dihydroxy-2-naphthoate from chorismate
Step 2 of 7: 2-succinyl-5-enolpyruvyl-6-hydroxy-3-cyclohexene-1-carboxylate synthase, gene menD (MAE_26640), UniProt B0JII8, EC 2.2.1.9
  isochorismate + 2-oxoglutarate + H(+) = 5-enolpyruvoyl-6-hydroxy-2-succinyl-cyclohex-3-ene-1-carboxylate + CO2 [RHEA:25593]
  Cofactors: Mg(2+), Mn(2+), thiamine diphosphate
  Evidence for the pathway: by sequence model
Step 7 of 7: 1,4-dihydroxy-2-naphthoyl-CoA hydrolase, gene MAE_08510, UniProt B0JQL4, EC 3.1.2.28
  1,4-dihydroxy-2-naphthoyl-CoA + H2O = 1,4-dihydroxy-2-naphthoate + CoA + H(+) [RHEA:26309]
  Function: Catalyzes the hydrolysis of 1,4-dihydroxy-2-naphthoyl-CoA (DHNA-CoA) to 1,4-dihydroxy-2-naphthoate (DHNA), a reaction involved in phylloquinone (vitamin K1) biosynthesis.
  Evidence for the pathway: by sequence model
